Astroglial Cells: Emerging Therapeutic Targets in the Management of Traumatic Brain Injury
Astroglial Cells: Emerging Therapeutic Targets in the Management of Traumatic Brain Injury. Wojciech Czyżewski, et al. Cells. 2024 Jan;13(2). PMC10813911, F3

Diagram of astrogliosis induced by TGF-β and Smad 2/3 signaling pathway and its effects

Text mining of the figure suggests these Homo sapiens genes: GFAP, SMAD2, SMAD3
